Pathway figure: Feedback Regulation of RTK Signaling in Development
Paper: Feedback Regulation of RTK Signaling in Development. Cynthia L. Neben, et al. Dev Biol. ;447(1):71-89. PMC5920792, F3
Text mining of the figure suggests these Mus musculus genes: Cbl, Nedd4, Nedd4l

Caption: (A) Growth factor activation of RTKs leads to recruitment of NEDD4 to the receptor complex. (B) Independent and (C) SOCS- or (D) LRIG-mediated mechanisms recruit CBL to the receptor complex. NEDD4 and CBL direct the ubiquitination of RTKs, resulting in receptor endocytosis and routing to early endosomes. RTKs can then either be recycled to the plasma membrane or targeted for lysosomal degradation, thereby attenuating receptor signaling. Dashed lines connecting the human congenital disorder with the protein in the pathway encoded by the causative mutated gene. Syndromes described in the text and/or . PVNH7, Periventricular nodular heterotopia 7; NS-like, Noonan syndrome-like; UFS, Urofacial syndrome; GF, growth factor; P, phosphorylation; RTK, receptor tyrosine kinase; U, ubiquitination.
